GFRA1 (GDNF family receptor alpha 1)
Signalling relations curated in SPIKE. Organism: Homo sapiens.

- Interacts with: RET (IP) [PMID 16189514]